SynGO synapse annotation of Rab3a
Organism: Mus musculus
Type: Gene Ontology causal activity model
Rationale: Figure 1C and D: DCV fusion events quantified via NPY-pHluorin assay displayed a dramatic reduction in Rab3 QKO neurons as compared to WT. Figure 1 F-H: Re-expression of RAB3A significantly increased DCV fusion, compared to RAB3 QKO neurons denoting its role in regulating dense-core vesicle exocytosis. Figure S1 A, B, C and D: The loss of DCV fusion in RAB3 QKO neurons was confirmed using BDNF as an independent reporter for neuromodulator release. The paper further accounts for potential confounding factors that could, in principle, contribute to the dramatic reduction in DCV fusion. Figure S1 F: the number of NPY-pHluorin-labeled DCVs per neuron was similar between genotypes which signify that Rab3 QKO particularly affects the DCV fusion. Figure S1 G and H: The temporal distribution of fusion before and during stimulation was not significantly different in Rab3 QKO and WT. S1 I: There wasn't any significant difference in the calcium dynamics between the Rab3 QKO and WT. S1 K and S2 A-C: The location of fusion events, synaptic or extra-synaptic, did not differ between wild-type and RAB3 QKO neurons. Figure S2 D-G: The number of synapses and the total dendritic length of wild-type, and RAB3 QKO neurons were similar. Figure S2 H: The fluorescence intensity of VGLUT1 at synapses was not altered in RAB3 QKO neurons. Figure S2 I-L: The number and distribution of puncta labelled with the endogenous DCV marker chromogranin B (CHGB) were similar between genotypes. Figure S2 N: The number of CHGB puncta and total CHGB protein levels was similar between RAB3 QKO and control neurons. Figure S2 M and S1 J: The intensity of CHGB puncta and intensity of individual DCV fusion events was significantly reduced in Rab3 QKO indicating a probable role in DCV loading. Together, all the aforementioned data strengthens the conclusion that Rab3a is an important regulator of DCV fusion.. Experimental description: Rab3ABCD null was derived from Schlüter et al., 2004

Annotated activities:
1. activity of Rab3a [PMID 31679900]
   part of: regulation of presynaptic dense core granule exocytosis (occurs in hippocampal formation) [PMID 31679900]

Gene products: Rab3a